Organism: Homo sapiens

Regulation collected from pathway and interaction resources:
PIH1D2+RUVBL1+RUVBL2+SPAG1 complex activates [this gene product] [SIGNOR; PMID 29844425]
Binding partners, no direction known: CASK [ELM, HINT; PMID 21855798]; ERC2 [HPRD, Lit-BM-17; PMID 12923177]; GIT1 [HINT, HPRD, Lit-BM-17; PMID 12629171, 12923177]; PPFIA1 [HPRD, SPIKE; PMID 9624153, 16713569]; [this gene product] [HINT, HPRD; PMID 33761347, 9624153]; PTPRF [HPRD, Lit-BM-17; PMID 9624153]

Intercellular roles and location: ecm, intracellular

Target: PPFIA2
Identifier: O75334
Protein name: Liprin-alpha-2